Pathway figure: PIPn signaling in IFs regulating cell growth and motility
Paper: Phosphoinositide signaling at the cytoskeleton in the regulation of cell dynamics. Xiaoting Hou, et al. Cell Death Dis. 2025 Dec;16(1). PMC11997203, F3
Possible Homo sapiens genes, matched automatically to the figure's text: PIP4K2A, PIK3CA, PIK3CB, PIK3CD, PIK3CG, PIK3R3, PIK3R4, PIK3R5, PIK3R6, PIK3R1, PIK3R2, AKT1, AKT2, AKT3, PKP1, MTOR, RPTOR, ERVW-4, RPS6KB1, PITPNA, EIF4G1, EIF4G2, EIF4G3, EIF4E, EIF4E2, EIF4E3, EIF4A1, EIF4A2, EIF4A3

Caption: This figure illustrates the pivotal role of PIPn signaling in regulating cell proliferation and migration through its interaction with IFs. Activation of cell-surface receptors triggers the production of PIPns (e.g., PtdIns4P, PtdIns(4,5)P2, PtdIns(3,4,5)P3), leading to AKT activation. This activation prompts AKT to phosphorylate PKP1, causing it to disengage from desmosomal IFs and diminishing cell adhesion. The phosphorylated PKP1 then interacts with 14-3-3γ, which fosters cell proliferation and migration. The stimulation of S6K and inhibition of 4E-BP by mTORC1-mediated phosphorylation downstream of the PI3K/AKT signaling pathway promote protein synthesis by influencing the eIF4 complex. The phosphorylation of PKP1 enhances eIF4 activity, which relaxes the complex structures in the 5’-UTR of mRNA, leading to increased protein production and cell growth. Within the nucleus, Lamin A/C interacts with PtdIns(4,5)P2, likely generated through the sequential actions of nuclear class I PITPα/β, PI4KIIα, and PIPKIα. The binding of PtdIns(4,5)P2 promotes the phosphorylation of Lamin A/C, leading to the formation of a complex with NM1. This complex activates RNA polymerase II (Pol II) transcription, thereby driving cell proliferation. This diagram is generated using BioRender
